Pathway: coenzyme F420 biosynthesis
Organism: Methanospirillum hungatei JF-1 (strain ATCC 27890 / DSM 864 / NBRC 100397 / JF-1)

Class: Cofactor biosynthesis

Member: 2-phospho-L-lactate guanylyltransferase, gene cofC (Mhun_1254), UniProt Q2FQJ1, EC 2.7.7.68
  (2S)-2-phospholactate + GTP + H(+) = (2S)-lactyl-2-diphospho-5'-guanosine + diphosphate [RHEA:63424]
  Evidence for the pathway: by sequence model
Member: 2-phospho-L-lactate transferase, gene cofD (Mhun_2444), UniProt Q2FRU9, EC 2.7.8.28
  (2S)-lactyl-2-diphospho-5'-guanosine + 7,8-didemethyl-8-hydroxy-5-deazariboflavin = oxidized coenzyme F420-0 + GMP + H(+) [RHEA:63444]
  Cofactors: Mg(2+)
  Evidence for the pathway: by sequence model
